CELA1 (chymotrypsin-like elastase family, member 1)
Signalling relations curated in SPIKE. Organism: Homo sapiens.

- Interacts with: PI3 [PMID 8794736]; SERPINA1 [PMID 16321984]